Vitamin B6 metabolism in Streptococcus pneumoniae R6
Subsystem of Dias2019 - GSM model of S. pneumoniae R6 (BioModels BIOMD0000001090), a genome-scale metabolic model of Streptococcus pneumoniae R6. It holds 2 reactions and 3 genes.

1. ATP+Pyridoxal=>ADP+Pyridoxalphosphate (R00174_C3_cytop), EC 2.7.1.35
   Pyridoxal + ATP => ADP + Pyridoxal phosphate  (cytoplasmic)
   Genes: pdxK [spr1450]

2. D-Glyceraldehyde3-phosphate+D-Ribulose5-phosphate+L-Glutamine=>Pyridoxalphosphate+L-Glutamate+Orthophosphate+3H2O (R07456_C3_cytop)
   D-Ribulose 5-phosphate + D-Glyceraldehyde 3-phosphate + L-Glutamine => 3 H2O + Orthophosphate + Pyridoxal phosphate + L-Glutamate  (cytoplasmic)
   Genes: spr1321 and spr1322